Betalain biosynthesis (KEGG pathway; reactions matched in BKMS-react)

1. L-dopa = dopamine + CO2
   enzyme: histidine decarboxylase (EC 4.1.1.22) [Homo sapiens HDC; Mus musculus Hdc]; tyrosine decarboxylase (EC 4.1.1.25) [Arabidopsis thaliana TYRDC]; aromatic-L-amino-acid decarboxylase (EC 4.1.1.28) [Homo sapiens DDC; Mus musculus Ddc]; phenylalanine decarboxylase (EC 4.1.1.53)
   note: natural substrates
   ids: KEGG R02080; MetaCyc RXN66-221; SABIO-RK 2090; BRENDA BR287
2. L-dopa + O2 = 4-(L-alanin-3-yl)-2-hydroxy-cis,cis-muconate 6-semialdehyde
   enzyme:  (EC 1.13.11); stizolobate synthase (EC 1.13.11.29) [Escherichia coli K-12 ygiD]
   note: subsequently R04598 or R04599; natural substrates
   ids: KEGG R02075,R08836; MetaCyc RXN-8460; BRENDA BR37128
3. 3-hydroxytyramine + S-adenosyl-L-methionine = S-adenosyl-L-homocysteine + 3-methoxytyramine
   enzyme: catechol O-methyltransferase (EC 2.1.1.6) [Homo sapiens COMT, TOMT; Mus musculus Comt, Tomt]
   note: natural substrates
   ids: KEGG R04301; MetaCyc RXN6666-7; BRENDA BS408010
4. Betanin + 1-O-Feruloyl-beta-D-glucose <=> Lampranthin II + D-Glucose
   enzyme:  (EC 2.3.1)
   note: natural substrates
   ids: KEGG R08823; MetaCyc RXN-14449
5. Amaranthin + 1-O-Feruloyl-beta-D-glucose <=> Celosianin II + D-Glucose
   enzyme:  (EC 2.3.1)
   note: natural substrates
   ids: KEGG R08819; MetaCyc RXN-8493
6. 4,5-seco-Dopa <=> Betalamic acid + H2O
   enzyme:  (EC SPONTANEOUS)
   note: spontaneous; natural substrates
   ids: KEGG R08837; MetaCyc RXN-8461
7. 2-Carboxy-2,3-dihydro-5,6-dihydroxyindole + Betalamic acid <=> Betanidin + H2O
   enzyme:  (EC SPONTANEOUS)
   note: spontaneous; natural substrates
   ids: KEGG R08821; MetaCyc RXN-8478
8. 2-Carboxy-2,3-dihydro-5,6-dihydroxyindole + UDP-glucose <=> cyclo-Dopa 5-O-glucoside + UDP
   enzyme:  (EC 2.4.1)
   note: natural substrates
   ids: KEGG R08816; MetaCyc RXN-8481
9. Betanidin + UDP-glucose <=> Betanin + UDP
   enzyme:  (EC 2.4.1)
   note: natural substrates
   ids: KEGG R08822; MetaCyc RXN-8479
10. Betanidin + UDP-glucose <=> Gomphrenin-I + UDP
   enzyme:  (EC 2.4.1)
   note: natural substrates
   ids: KEGG R08830; MetaCyc RXN-8480
11. cyclo-Dopa 5-O-glucoside + UDP-glucuronate <=> cyclo-Dopa-glucuronylglucoside + UDP
   enzyme:  (EC 2.4.1)
   note: natural substrates
   ids: KEGG R08817; MetaCyc RXN-8484
12. Betanin + UDP-glucuronate <=> Amaranthin + UDP
   enzyme:  (EC 2.4.1)
   note: natural substrates
   ids: KEGG R08824
13. L-Tyrosine + Betalamic acid <=> Portulacaxanthin II + H2O
   enzyme:  (EC SPONTANEOUS)
   note: spontaneous; natural substrates
   ids: KEGG R08825; MetaCyc RXN-8487
14. 2 Dopaxanthin + Oxygen <=> 2 Dopaxanthin quinone + 2 H2O
   enzyme:  (EC 1.10.3); tyrosinase (EC 1.14.18.1) [Homo sapiens TYR; Mus musculus Tyr]
   note: natural substrates
   ids: KEGG R08828; MetaCyc RXN-8489; SABIO-RK 8187
15. Portulacaxanthin II + Oxygen + Dopaxanthin <=> Dopaxanthin + H2O + Dopaxanthin quinone
   enzyme:  (EC 1.14.18)
   note: natural substrates
   ids: KEGG R08826
16. 3,4-Dihydroxy-L-phenylalanine + Betalamic acid <=> Dopaxanthin + H2O
   enzyme:  (EC SPONTANEOUS)
   note: spontaneous; natural substrates
   ids: KEGG R08827; MetaCyc RXN-8491
17. Dopamine quinone <=> 2-Descarboxy-cyclo-dopa
   enzyme:  (EC SPONTANEOUS)
   note: spontaneous; natural substrates
   ids: KEGG R08833
18. dopamine + O2 = 4-(2-aminoethyl)-1,2-benzoquinone + 2 H2O
   enzyme: tyrosinase (EC 1.14.18.1) [Homo sapiens TYR; Mus musculus Tyr];  (EC 1.10.3); catechol oxidase (EC 1.10.3.1)
   note: natural substrates
   ids: KEGG R08832; MetaCyc RXN-8623; SABIO-RK 11656; BRENDA BS289473
19. Dopamine + Betalamic acid <=> Miraxanthin-V + H2O
   enzyme:  (EC SPONTANEOUS)
   note: spontaneous; natural substrates
   ids: KEGG R08835; MetaCyc RXN-8486
20. 3-Methoxytyramine + Betalamic acid <=> 3-Methoxytyramine-betaxanthin + H2O
   enzyme:  (EC SPONTANEOUS)
   note: spontaneous; natural substrates
   ids: KEGG R08831; MetaCyc RXN-8567
21. cyclo-Dopa 5-O-glucoside + Betalamic acid <=> Betanin + H2O
   enzyme:  (EC SPONTANEOUS)
   note: spontaneous; natural substrates
   ids: KEGG R08820; MetaCyc RXN-8482
22. cyclo-Dopa-glucuronylglucoside + Betalamic acid <=> Amaranthin + H2O
   enzyme:  (EC SPONTANEOUS)
   note: spontaneous; natural substrates
   ids: KEGG R08818; MetaCyc RXN-8485
23. 2-Descarboxy-cyclo-dopa + Betalamic acid <=> 2-Descarboxy-betanidin + H2O
   enzyme:  (EC SPONTANEOUS)
   note: spontaneous; natural substrates
   ids: KEGG R08834
24. Dopaxanthin quinone <=> Betanidin
   enzyme:  (EC SPONTANEOUS)
   note: spontaneous; natural substrates
   ids: KEGG R08829; MetaCyc RXN-8490
Gene names in square brackets are Swiss-Prot proteins with that EC number.